MNXR160510: reaction in the MetaNetX namespace

Reaction: Pentadecanoyl-ACP + 6 CO2 + 12 NADP(+) + 6 acyl carrier protein = Propanoyl-ACP + 6 carboxyacetyl-[acyl-carrier protein] + 12 NADPH
Not balanced or not checked.
Compounds:
- Pentadecanoyl-ACP (MNXM1093930; biggM:penacp)
- CO2 (MNXM13; chebi:16526), CO2, charge 0, SMILES O=C=O
- NADP(+) (MNXM5; chebi:58349), C21H25N7O17P3, charge -3, SMILES NC(=O)C1=CC=C[N+]([C@@H]2O[C@H](COP(=O)([O-])OP(=O)([O-])OC[C@H]3O[C@@H](N4C=NC5=C4N=CN=C5N)[C@H](OP(=O)([O-])[O-])[C@@H]3O)[C@@H](O)[C@H]2O)=C1
- acyl carrier protein (named as in the source reaction)
- Propanoyl-ACP (MNXM1094048; biggM:propacp)
- carboxyacetyl-[acyl-carrier protein] (MNXM731937; chebi:17330), C3H3O3S*, charge 0, SMILES [*]SC(=O)CC(=O)O
- NADPH (MNXM738702; chebi:57783), C21H26N7O17P3, charge -4, SMILES NC(=O)C1=CN([C@@H]2O[C@H](COP(=O)([O-])OP(=O)([O-])OC[C@H]3O[C@@H](N4C=NC5=C4N=CN=C5N)[C@H](OP(=O)([O-])[O-])[C@@H]3O)[C@@H](O)[C@H]2O)C=CC1

The same reaction in each source database:
- BiGG PENACP: 6 Acyl carrier protein + 6 CO2 CO2 + 12 Nicotinamide adenine dinucleotide phosphate + Pentadecanoyl-ACP = 6 Malonyl-[acyl-carrier protein] + 12 Nicotinamide adenine dinucleotide phosphate - reduced + Propanoyl-ACP
